ibotenate and muscimol biosynthesis (MetaCyc pathway; reactions matched in BKMS-react)

- L-glutamate 3(R)-hydroxylase (EC 1.14.11.76): L-glutamate + 2-oxoglutarate + O2 = (3R)-3-hydroxy-L-glutamate + succinate + CO2
   note: natural substrates
   ids: MetaCyc RXN-21520; BRENDA BR53172
-  (EC 1.14.19): tricholomate + dioxygen + reduced [NADPH-hemoprotein reductase] = ibotenate + H2O + oxidized [NADPH-hemoprotein reductase]
   note: natural substrates, generic, protein
   ids: MetaCyc RXN-21516
-  (EC 1.14.13): (3R)-3-hydroxy-L-glutamine + dioxygen + NADPH + H+ = (3R)-3,N5-dihydroxy-L-glutamine + H2O + NADP+
   note: natural substrates
   ids: MetaCyc RXN-21518
- no enzyme assigned: (3R)-3-hydroxy-L-glutamate + ammonium + ATP = (3R)-3-hydroxy-L-glutamine + AMP + diphosphate + H+
   note: natural substrates
   ids: MetaCyc RXN-21519
-  (EC 4.1.1): ibotenate + H+ = muscimol + CO2
   note: natural substrates
   ids: MetaCyc RXN-21515
- no enzyme assigned: (3R)-3,N5-dihydroxy-L-glutamine = tricholomate + H2O
   note: natural substrates
   ids: MetaCyc RXN-21517
Gene names in square brackets are Swiss-Prot proteins with that EC number.